Pantothenate and CoA biosynthesis in Escherichia coli
Subsystem of Escherichia_coli_MG1655_HMOs (BioModels MODEL2405300001), a genome-scale metabolic model of Escherichia coli. It holds 14 reactions and 15 genes.
The model assigns no subsystems; reactions are grouped by the KEGG pathway of their KEGG reaction, so a group may be only a fragment of its pathway.

reaction | equation | compartment | EC | gene rule | PMID
ASP1DC: Aspartate 1-decarboxylase | L-Aspartate + H+ → Beta-Alanine + CO2 | cytosol | 4.1.1.11, 4.1.1.15 | NP_414673.1 | -
PANTS: Pantothenate synthase | Beta-Alanine + ATP + (R)-Pantoate → AMP + H+ + (R)-Pantothenate + Diphosphate | cytosol | 6.3.2.1 | NP_414675.1 | -
PNTK: Pantothenate kinase | ATP + (R)-Pantothenate → D-4'-Phosphopantothenate + ADP + H+ | cytosol | 2.7.1.33 | NP_417403.1 or NP_418405.1 | -
PPNCL2: Phosphopantothenate-cysteine ligase | D-4'-Phosphopantothenate + CTP + L-Cysteine → N-((R)-4-Phosphopantothenoyl)-L-cysteine + CMP + H+ + Diphosphate | cytosol | 6.3.2.5 | NP_418096.4 | -
PPCDC: Phosphopantothenoylcysteine decarboxylase | N-((R)-4-Phosphopantothenoyl)-L-cysteine + H+ → CO2 + Pantetheine 4'-phosphate | cytosol | 4.1.1.36 | NP_418096.4 | -
PTPATi: Pantetheine-phosphate adenylyltransferase | ATP + H+ + Pantetheine 4'-phosphate → Dephospho-CoA + Diphosphate | cytosol | 2.7.7.3 | NP_418091.1 | -
DPCOAK: Dephospho-CoA kinase | ATP + Dephospho-CoA → ADP + CoA + H+ | cytosol | 2.7.1.24 | NP_414645.1 | -
DHPM1: Dihydropyrimidinase (5,6-dihydrouracil) | 5,6-dihydrouracil + H2O → N-Carbamoyl-beta-alanine + H+ | cytosol | 3.5.2.2 | NP_418748.1 | -
BUPN: Beta-ureidopropionase | N-Carbamoyl-beta-alanine + H2O + 2 H+ → Beta-Alanine + CO2 + Ammonium | cytosol | 3.5.1.6 | - | -
DURAD: Dihydrouracil dehydrogenase (NADP) | 5,6-dihydrouracil + NADP+ ⇌ H+ + NADPH + Uracil | cytosol | 1.3.1.2 | NP_418473.3 | -
DURADx: Dihydrouracil dehydrogenase (NAD) | 5,6-dihydrouracil + NAD+ ⇌ H+ + NADH + Uracil | cytosol | 1.3.1.1 | NP_416651.1 or NP_416652.4 or (NP_416651.1 and NP_416652.4) | -
VALTA: Valine transaminase | 2-Oxoglutarate + L-Valine ⇌ 3-Methyl-2-oxobutanoate + L-Glutamate | cytosol | 2.6.1.42, 2.6.1.6 | YP_026247.1 | -
MOHMT: 3-methyl-2-oxobutanoate hydroxymethyltransferase | 3-Methyl-2-oxobutanoate + H2O + 5,10-Methylenetetrahydrofolate → 2-Dehydropantoate + 5,6,7,8-Tetrahydrofolate | cytosol | 2.1.2.11 | NP_414676.1 | -
DPR: 2-dehydropantoate 2-reductase | 2-Dehydropantoate + H+ + NADPH → NADP+ + (R)-Pantoate | cytosol | 1.1.1.169 | NP_414959.1 or NP_418222.1 | -